Sun2: innate immunity interactions
Curated in InnateDB. Organism: Mus musculus.

- Eed interacts with Sun2 (physical association). coimmunoprecipitation, stem cell, embryo, PMID 24457600; affinity chromatography technology, PMID 24457600